Pathway: GMP biosynthesis
Organism: Shewanella sp. (strain MR-4)

Class: Purine metabolism

Sub-pathway: GMP from XMP (L-Gln route)
Step 1 of 1: GMP synthase [glutamine-hydrolyzing], gene guaA (Shewmr4_1235), UniProt Q0HKV2, EC 6.3.5.2
  XMP + L-glutamine + ATP + H2O = GMP + L-glutamate + AMP + diphosphate + 2 H(+) [RHEA:11680]
  Function: Catalyzes the synthesis of GMP from XMP.
  Evidence for the pathway: by sequence model
